A drug

Efficacy:
Antineoplastic

Name of this drug: Mitocarcin (USAN)
KEGG drug D05055

Cross-references:
CAS: 11056-14-7
PubChem: 47206782
